Source: MetaCyc pathway diagram

Processes:
1. tetrathionate => trithionate + S0
   catalysed by: tetrathionate decomposing enzyme (inhibited by Hg2+, 2,4-dinitrophenol, selenate, carbonylcyanide m-chlorophenylhydrazone, hydrogen cyanide)

This is the pathway tetrathionate reductiuon II (to trithionate)

Identifier: PWY-5359
